D-ribofuranose 2,5-bisphosphate (cpd34070) in ModelSEED biochemistry

formula C5H8O11P2, charge -4, mass 306.059; SMILES O=P([O-])([O-])OC[C@H]1OC(O)[C@H](OP(=O)([O-])[O-])[C@@H]1O; InChIKey IPSYCGBKVMUNSL-SOOFDHNKSA-J

Synonyms: 2,5-di-O-phosphonato-D-ribofuranose; D-ribose 2,5-bisphosphate

MetaCyc CPD-15894; ChEBI 78345

Formed in:
- H2O + 5-phospho-alpha-D-ribosyl 1,2-cyclic phosphate => H+ + D-ribofuranose 2,5-bisphosphate (rxn41058, EC 3.1.4.57)
Consumed in:
- H2O + D-ribofuranose 2,5-bisphosphate => Phosphate + ribose-5-phosphate (rxn47252)